Ace (MGI:MGI:87874)
Organism: Mus musculus
Type: Gene Ontology causal activity model

Annotated activities:
- Ace acts causally upstream of or within spermatogenesis [PMID 17135368]
- Ace acts causally upstream of or within positive regulation of systemic arterial blood pressure [PMID 17135368]
- Ace acts causally upstream of or within heart contraction [PMID 16585392]
- Ace acts causally upstream of or within neutrophil mediated immunity [PMID 17082641]
- Ace acts causally upstream of or within kidney development (results in development of renal cortex) [PMID 17135368]
- Ace has peptidase activity [PMID 9231832]
- Ace has protein binding; input Rabl2; occurs in testis [PMID 23055941]